CASP14 (Homo sapiens): relations recorded in Comparative Toxicogenomics Database
Gene-to-gene relations here were derived automatically, often by joining two papers through a shared chemical. They need not mean that one gene acts on the other.

CASP14 has its state changed by ABCB1 [PMID 23896426, 25728017]; ALAD [PMID 16341691, 19515364, 20510440, 23896426, 30025905, 30081045]; ALDH2 [PMID 23896426, 28212632]; BACH1 [PMID 23896426, 36096218]; GCLM [PMID 23896426, 25728017]; GSTT1 [PMID 23896426, 25728017]; HECTD4 [PMID 23896426, 28212632]; MT2A [PMID 22005883, 23896426]; MYL2 [PMID 23896426, 28212632]; SLC11A2 [PMID 23896426, 25483413]; SLC4A7 [PMID 17687451, 23896426]; STIM1 [PMID 23896426, 24953315]; TRPC1 [PMID 23896426, 24953315]; VDR [PMID 19515364, 20692022, 23433214, 23896426].
CASP14 is affected by 17beta-estradiol [PMID 23373633]; 4,4'-sulfonyldiphenol [PMID 33312107]; CGP 52608 [PMID 28238834]; Lactic Acid [PMID 30851411]; Licochalcone B [PMID 33647349]; N-Nitrosopyrrolidine [PMID 32234424]; Nicotine [PMID 23825647]; aflatoxin B1 [PMID 32234424]; arsenite(3-) [PMID 23974009]; benzo[a]pyrene [PMID 27901495]; cadmium atom [PMID 24376830]; calcitriol [PMID 26485663]; dimethylarsinous acid [PMID 23876855]; lead(0); metformin [PMID 29309887]; paclitaxel [PMID 29309887]; paracetamol [PMID 29067470]; perfluorononanoic acid [PMID 32588087]; perfluorooctane-1-sulfonic acid [PMID 32588087, 36864359]; pyrethrins [PMID 35321623]; ribonucleotide; sodium arsenite [PMID 34032870]; zoledronic acid [PMID 19036117].
CASP14 is in a complex with RORA.